Reaction catalysed:
- D-tryptophan + malonyl-CoA = N(2)-malonyl-D-tryptophan + CoA + H(+)
Rhea reactions: D-tryptophan + malonyl-CoA = N(2)-malonyl-D-tryptophan + CoA + H(+) (RHEA:23320)

This is EC 2.3.1.112, D-tryptophan N-malonyltransferase.
Class: Transferases (EC 2.-.-.-) > Acyltransferases (EC 2.3.-.-) > Transferring groups other than amino-acyl groups (EC 2.3.1.-)
Comments:
- 1-Aminocyclopropane-1-carboxylate can act instead of malonyl-CoA.
